# argiotoxin
Type: natural product

Targets:
- GluA1 [GRIA1] (channel blocker, non-selective; human)
- GluA2 [GRIA2] (channel blocker, non-selective; human)
- GluA3 [GRIA3] (channel blocker, non-selective; human)
- GluA4 [GRIA4] (channel blocker, non-selective; human)